Literature:
Nucleotide sequence of the iap gene, responsible for alkaline phosphatase isozyme conversion in Escherichia coli, and identification of the gene product. Ishino Y Journal of bacteriology 1987 Dec, PMID 3316184

These are the curators' notes on the SEED subsystem CRISPRs.